2-oxobutanoate (Homo sapiens): relations recorded in Recon X
These relations were computed from reaction records, so a cited paper may support only one of the underlying steps.

2-oxobutanoate is produced from 2-hydroxybutyric acid [PMID 10108, 21765]; 2-oxoglutarate(2-) [PMID 6820415]; L-alpha-aminobutyric acid [PMID 6820415]; L-cystathionine [PMID 10727430, 15189131]; L-selenocystathionine [PMID 6461656]; L-threonine [PMID 12361482]; propionyl-CoA(4-) [PMID 283398, 2649080, 3718468, 9381974].
2-oxobutanoate is used to produce 2-hydroxybutyric acid [PMID 10108, 21765]; 2-oxoglutarate(2-) [PMID 6820415]; L-alpha-aminobutyric acid [PMID 6820415]; propionyl-CoA(4-) [PMID 283398, 2649080, 3718468, 9381974].
2-oxobutanoate reacts with L-glutamate(1-) [PMID 6820415]; coenzyme A(4-) [PMID 283398, 2649080, 3718468, 9381974].